Pathway figure: Baicalein inhibits progression of osteosarcoma cells through inactivation of the Wnt/Beta-catenin signaling pathway
Paper: Baicalein inhibits progression of osteosarcoma cells through inactivation of the Wnt/β-catenin signaling pathway. Guo Dai, et al. Oncotarget. 2017 Oct 17;8(49):86098-86116. PMC5689670, Figure 8
Text mining of the figure suggests these Homo sapiens genes: LPRS, LPRS6, CTNNB1, BAX, MMP2, CCNE1, MMP9, CDK4

Caption: . Schematic view depicting mechanisms of baicalein inhibits progression of osteosarcoma cells through inactivation of the Wnt/β-catenin signaling pathway.
